An enzyme

[Reaction]
* ATP + (R)-pantothenate = ADP + (R)-4'-phosphopantothenate

[Reactions in KEGG]
* ATP + Pantetheine <=> ADP + Pantetheine 4'-phosphate (R02971)
* ATP + N-((R)-Pantothenoyl)-L-cysteine <=> ADP + (R)-4'-Phosphopantothenoyl-L-cysteine (R04391)
* ATP + Pantothenate <=> ADP + D-4'-Phosphopantothenate (R03018)

[Substrates]
* ATP; (R)-pantothenate

[Products]
* ADP; (R)-4'-phosphopantothenate

[Pathways]
* Pantothenate and CoA biosynthesis (map00770)
* Metabolic pathways (map01100)

Name of this enzyme: pantothenate kinase
EC 2.7.1.33
Class: Transferases > Transferring phosphorus-containing groups > Phosphotransferases with an alcohol group as acceptor
Systematic name: ATP:(R)-pantothenate 4'-phosphotransferase
Also called: pantothenate kinase (phosphorylating); pantothenic acid kinase; ATP:pantothenate 4'-phosphotransferase; D-pantothenate kinase

[Orthologs]
* biotin---[acetyl-CoA-carboxylase] ligase / type III pantothenate kinase (birA-coaX, K01947)
* type II pantothenate kinase (PANK1_2_3, CAB1, K09680): human PANK1, PANK4, PANK3, PANK2; budding yeast CAB1; Arabidopsis PANK1
* type III pantothenate kinase (coaX, K03525)
* type I pantothenate kinase (coaA, K00867): E. coli coaA

[History]
* EC 2.7.1.33 created 1961

[References]
* Abiko Y et al. Purification and properties of D-pantothenate kinase from rat liver. Biochim Biophys Acta 268:364-72 (1972) PMID:4337331
* BROWN GM. The metabolism of pantothenic acid. J Biol Chem 234:370-8 (1959) PMID:13630913
* PIERPOINT WS et al. The phosphorylation of pantothenic acid by Lactobacillus arabinosus 17-5. Biochem J 61:368-74 (1955) PMID:13269369
